RPS4XP9 (Homo sapiens): relations recorded in Comparative Toxicogenomics Database

RPS4XP9 is affected by hydroquinone [PMID 31256213].